6-O-palmitoylascorbic acid
Cyprinus carpio, Comparative Toxicogenomics Database, MeSH C031226

6-O-palmitoylascorbic acid results in decreased activity of protein:
- GSR (PMID 33418080)

Interactions in context:
- 6-O-palmitoylascorbic acid inhibits the reaction [sodium arsenate results in decreased activity of CAT protein] (PMID 33418080)
- 6-O-palmitoylascorbic acid inhibits the reaction [sodium arsenate results in decreased activity of GSR protein] (PMID 33418080)

Effects on cell and tissue processes:
- 6-O-palmitoylascorbic acid inhibits the reaction [sodium arsenate affects erythrocyte homeostasis], in Erythrocytes (PMID 33418080)
- 6-O-palmitoylascorbic acid inhibits the reaction [sodium arsenate results in decreased glutathione peroxidase activity], in Liver (PMID 33418080)
- 6-O-palmitoylascorbic acid results in increased glutathione peroxidase activity, in Liver (PMID 33418080)
- 6-O-palmitoylascorbic acid inhibits the reaction [sodium arsenate results in decreased glutathione transferase activity], in Liver (PMID 33418080)
- 6-O-palmitoylascorbic acid results in increased glutathione transferase activity, in Liver (PMID 33418080)
- 6-O-palmitoylascorbic acid inhibits the reaction [[sodium arsenate affects hemoglobin metabolic process] which affects hemoglobin complex], in Blood (PMID 33418080)
- 6-O-palmitoylascorbic acid inhibits the reaction [sodium arsenate affects leukocyte homeostasis], in Leukocytes (PMID 33418080)
- 6-O-palmitoylascorbic acid inhibits the reaction [sodium arsenate results in decreased superoxide dismutase activity], in Liver (PMID 33418080)
- 6-O-palmitoylascorbic acid results in increased superoxide dismutase activity, in Liver (PMID 33418080)
